Tilidine (INN)
KEGG drug D08597

## Properties
  Formula: C17H23NO2
  Exact mass: 273.1729
  Mol weight: 273.37

## Efficacy
  Analgesic, Opioid receptor agonist

## Targets
  OPRM1

## Pathways of the targets
  Neuroactive ligand-receptor interaction (hsa04080)

## Interactions
  Drug interaction

## Class
  Neuropsychiatric agent
  DG01564  Opioid receptor agonist
  DG01563  mu-Opioid receptor agonist
  Analgesic
  DG01984  Opioid analgesics

## Classification
  Anatomical Therapeutic Chemical (ATC) classification > N NERVOUS SYSTEM > N02 ANALGESICS > N02A OPIOIDS > N02AX Other opioids > N02AX01 Tilidine
  Drug groups > Neuropsychiatric agent > DG01564  Opioid receptor agonist > DG01563  mu-Opioid receptor agonist > DG00823  Tilidine
  Drug groups > Analgesic > DG01984  Opioid analgesics > DG00823  Tilidine
  Target-based classification of drugs > G Protein-coupled receptors > Rhodopsin family > Opioid > OPRM1
  Narcotics and psychotropics in Japan [br08308.html] > Narcotics by Cabinet Order Article 1 (157 substances)

## Comment
  ATC code: N02AX01
  Chemical structure group: DG00823

## Cross-references
  CAS: 20380-58-9
  PubChem: 96025281
  ChEBI: 77823
  LigandBox: D08597
  NIKKAJI: J244.473I
